Pyruvate fermentation in Staphylococcus aureus (strain NCTC 8325 / PS 47)

Class: Fermentation

Sub-pathway: formate from pyruvate
Step 1 of 1: Formate acetyltransferase, gene pflB (SAOUHSC_00187), UniProt Q2G1D8, EC 2.3.1.54
  formate + acetyl-CoA = pyruvate + CoA [RHEA:11844]
  Location: Cytoplasm
  Function: Catalyzes the conversion of pyruvate to formate and acetyl-CoA.
